Pantothenate and CoA Metabolism in Thermotoga maritima MSB8
Subsystem of OptFlux repository model iTZ479, a genome-scale metabolic model of Thermotoga maritima MSB8. It holds 8 reactions and 7 genes.

1. 3-methyl-2-oxobutanoate hydroxymethyltransferase, EC 2.1.2.11
   3-Methyl-2-oxobutanoate + H2O + 5,10-Methylenetetrahydrofolate -> 2-Dehydropantoate + 5,6,7,8-Tetrahydrofolate  (cytoplasm)
   Genes: TM_1728

2. 2-dehydropantoate 2-reductase, EC 1.1.1.169
   2-Dehydropantoate + H+ + NADPH -> NADP+ + (R)-Pantoate  (cytoplasm)
   Genes: TM_0550

3. pantothenate synthase, EC 6.3.2.1
   beta-Alanine + ATP + (R)-Pantoate -> AMP + H+ + (R)-Pantothenate + Diphosphate  (cytoplasm)
   Genes: TM_1077

4. pantothenate kinase, EC 2.7.1.33
   ATP + (R)-Pantothenate -> D-4'-Phosphopantothenate + ADP + H+  (cytoplasm)
   Genes: TM_0883

5. phosphopantothenate-cysteine ligase, EC 6.3.2.5
   D-4'-Phosphopantothenate + CTP + L-Cysteine -> N-((R)-4-Phosphopantothenoyl)-L-cysteine + CMP + H+ + Diphosphate  (cytoplasm)
   Genes: TM_1687

6. phosphopantothenoylcysteine decarboxylase, EC 4.1.1.36
   N-((R)-4-Phosphopantothenoyl)-L-cysteine + H+ -> CO2 + Pantetheine 4'-phosphate  (cytoplasm)
   Genes: TM_1687

7. pantetheine-phosphate adenylyltransferase
   ATP + H+ + Pantetheine 4'-phosphate <-> Dephospho-CoA + Diphosphate  (cytoplasm)
   Genes: TM_0741

8. dephospho-CoA kinase, EC 2.7.1.24
   ATP + Dephospho-CoA -> ADP + CoA + H+  (cytoplasm)
   Genes: TM_1387